OptFlux repository model iCM925: Glycine, serine and threonine metabolism /// Lysine biosynthesis
Organism: an organism that the file does not name
3 reactions and 3 genes.

reaction | equation | compartment | EC | gene rule | PMID
ASAD: Aspartate-semialdehyde dehydrogenase | aspsa + nadp + pi ⇌ 4pasp + h + nadph | cytoplasm | 1.2.1.11 | Cbei_0518 or Cbei_1797 | -
HSDx | aspsa + h + nadh → hom-L + nad | cytoplasm | - | Cbei_1551 | -
HSDy: Homoserine dehydrogenase (NADPH) | aspsa + h + nadph → hom-L + nadp | cytoplasm | 1.1.1.3 | Cbei_1551 | -

Genes: Cbei_0518, Cbei_1797, Cbei_1551